COPG2 (Homo sapiens): relations recorded in Comparative Toxicogenomics Database
Gene-to-gene relations here were derived automatically, often by joining two papers through a shared chemical. They need not mean that one gene acts on the other.

COPG2 has its expression controlled by PPARA [PMID 19710929].
COPG2 is affected by 2,4,6-tribromophenol [PMID 31675489]; 2,4-dibromophenyl 2,4,6-tribromophenyl ether [PMID 31675489]; 2-methylcholine [PMID 21179406]; 3,3',5,5'-tetrabromobisphenol A [PMID 31675489]; 4,4'-sulfonyldiphenol [PMID 34186270]; CGP 52608 [PMID 28238834]; Lactic Acid [PMID 30851411]; N(alpha)-methyl-L-tryptophan [PMID 31054353]; acrolein [PMID 32699268]; alpha-pinene [PMID 32699268]; aristolochic acid A [PMID 33212167]; benzo[a]pyrene [PMID 20064835]; bisphenol A [PMID 32981897, 33376534, 34186270]; decabromodiphenyl ether [PMID 31675489]; doxorubicin [PMID 29803840]; hydrogen peroxide [PMID 21179406]; ivermectin [PMID 32959892]; ozone [PMID 32699268]; pirinixic acid [PMID 19710929]; sodium arsenite [PMID 30528433]; sunitinib [PMID 31533062]; urethane [PMID 28818685]; valproic acid [PMID 23179753, 27188386]; volatile organic compound [PMID 32699268].
COPG2 is in a complex with RORA.